Biosynthetic pathway of gentamicins
Combinatorial biosynthesis of novel gentamicin derivatives with nonsense mutation readthrough activity and low cytotoxicity. Lihua Yang, et al. Front Pharmacol. 2025;16(NA). PMC12059486, F2

Biosynthetic pathway of gentamicins. The structural changes are marked in blue. Abbreviations: 6-Glc-P, glucose 6-phosphate; 2-DOI, 2-deoxy-scyllo-inosose; 2-DOIA, 2-deoxy-scyllo-inosamine; 2-DOS, 2-deoxystreptamine; UDP-GlcNAc, uridine 5′-diphospho-D-2-N-acetylglucosamine; UDP-Xyl, UDP-xylose

Possible Homo sapiens genes, matched automatically to the figure's text: LARP6, GEN1, GPR162, LYST, ERVK-1, SCGB2B3P, C2, C1QA, C1QB, C1QC, C1R, C1S
